MNXR157809: Monoglucosyldiacylglycerol epimerase(16:1(9Z)/16:0)

Reaction: 1,2-Diacyl-3-O-(beta-D-glucopyranosyl)-sn-glycerol(16:1(9Z)/16:0) = 1,2-Diacyl-3-O-galactosyl-sn-glycerol(16:1(9Z)/16:0)
Not balanced or not checked.
Compounds:
- 1,2-Diacyl-3-O-(beta-D-glucopyranosyl)-sn-glycerol(16:1(9Z)/16:0) (MNXM1093042; biggM:glcdg1619Z160)
- 1,2-Diacyl-3-O-galactosyl-sn-glycerol(16:1(9Z)/16:0) (MNXM1093366; biggM:mgdg1619Z160)

The same reaction in each source database:
- BiGG GLUDGE_HDE_PALM (Monoglucosyldiacylglycerol epimerase(16:1(9Z)/16:0)): 1,2-Diacyl-3-O-galactosyl-sn-glycerol(16:1(9Z)/16:0) = 1,2-Diacyl-3-O-(beta-D-glucopyranosyl)-sn-glycerol(16:1(9Z)/16:0)
